CC2D1A: pathway-derived functional interactions
Reactome functional interaction network. Organism: Homo sapiens.

CC2D1A is acted on by [expression control] E2F1, E2F6.